Relations of Homo sapiens TMEM100 in Comparative Toxicogenomics Database, through Pathway Commons
Pathway Commons computed the links between genes from records about chemicals. Many just mean that two genes share a chemical or a treatment in the cited papers.

TMEM100 has its expression controlled by NOG [PMID 27188386].
TMEM100 is affected by 17beta-hydroxy-5alpha-androstan-3-one [PMID 29581250]; 2,3,7,8-tetrachlorodibenzodioxine [PMID 21570461, 22298810]; 2-methylcholine [PMID 21179406]; CGP 52608 [PMID 28238834]; O-methyleugenol [PMID 32234424]; aflatoxin B1 [PMID 22100608]; all-trans-retinoic acid [PMID 23724009]; arsenite(3-) [PMID 22959463]; benzo[a]pyrene [PMID 27901495]; bisphenol A [PMID 31601247]; boron molecular entity [PMID 30684454]; boron nitride [PMID 30644070]; calcitriol [PMID 21592394]; cyclosporin A [PMID 27989131]; dorsomorphin [PMID 27188386]; fulvestrant [PMID 31601247]; methylisothiazolinone [PMID 31629900]; methylmercury chloride [PMID 28001369]; temozolomide [PMID 31758290]; testosterone [PMID 21592394]; thapsigargin [PMID 22378314, 29453283]; trichostatin A [PMID 24935251]; triclosan [PMID 30510588]; tungsten molecular entity [PMID 28666766]; tunicamycin [PMID 22378314].
TMEM100 is affected by valproic acid [PMID 17963808, 23179753, 24383497, 24935251, 25979313, 26272509 and 2 more]; vorinostat [PMID 27188386].
TMEM100 is in a complex with RORA.